Organism: Escherichia coli O45:K1 (strain S88 / ExPEC)

Member: GTP 3',8-cyclase, gene moaA (ECS88_0798), UniProt B7MGN9, EC 4.1.99.22
  GTP + AH2 + S-adenosyl-L-methionine = (8S)-3',8-cyclo-7,8-dihydroguanosine 5'-triphosphate + 5'-deoxyadenosine + L-methionine + A + H(+) [RHEA:49576]
  Cofactors: [4Fe-4S] cluster
  Function: Catalyzes the cyclization of GTP to (8S)-3',8-cyclo-7,8-dihydroguanosine 5'-triphosphate.
  Evidence for the pathway: by sequence model
Member: Cyclic pyranopterin monophosphate synthase, gene moaC (ECS88_0800), UniProt B7MGP1, EC 4.6.1.17
  (8S)-3',8-cyclo-7,8-dihydroguanosine 5'-triphosphate = cyclic pyranopterin phosphate + diphosphate [RHEA:49580]
  Evidence for the pathway: by sequence model

Pathway: molybdopterin biosynthesis (cofactor biosynthesis) in Escherichia coli O45:K1 (strain S88 / ExPEC).
